Type: synthetic organic

Targets:
A1 receptor [Adora1] (antagonist, selective; pKi 9.9; rat; PMID 14563788)
A2A receptor [Adora2a] (antagonist, selective; pKi 6.3; rat; PMID 16902942)
A2A receptor [ADORA2A] (antagonist, selective; pKi 6.0; human; PMID 16902942)
A2B receptor [ADORA2B] (antagonist, selective; pKi 6.7; human; PMID 16458010)
A3 receptor [ADORA3] (antagonist, selective; pKi 5.6; human; PMID 16902942)
A3 receptor [Adora3] (antagonist, selective; pKi 5.2; rat; PMID 16902942)

Ligand: PSB36